# galacturan 1,4-alpha-galacturonidase
KEGG ortholog K22933
Symbol: lplD
EC: 3.2.1.67

Reactions catalysed:
* Digalacturonate + H2O <=> 2 D-Galacturonate (R07413)

Pathways:
* Pentose and glucuronate interconversions (map00040)
* Metabolic pathways (map01100)
* Microbial metabolism in diverse environments (map01120)

Functional classification:
* Enzymes > 3. Hydrolases > 3.2  Glycosylases > 3.2.1  Glycosidases, i.e. enzymes that hydrolyse O- and S-glycosyl compounds > 3.2.1.67  galacturonan 1,4-alpha-galacturonidase

Genes in model organisms:
* Bacillus subtilis subsp. subtilis 168: lplD

Cross-references:
* COG: COG1486
* GO: 0047911
* CAZy: GH4

References:
* Thompson J et al. alpha-Galacturonidase(s): a new class of Family 4 glycoside hydrolases with strict specificity and a unique CHEV active site motif. FEBS Lett 587:799-803 (2013) PMID:23416295
